RHEA:12340: lysine/arginine leucyltransferase (part 1 of 2)

Enzyme classification: EC 2.3.2.6, lysine/arginine leucyltransferase
Equation: N-terminal L-lysyl-[protein] + L-leucyl-tRNA(Leu) = N-terminal L-leucyl-L-lysyl-[protein] + tRNA(Leu) + H(+)
Left side:
- N-terminal L-lysyl-[protein]: GENERIC:12670; reactive part L-lysyl group (CHEBI:65249)
- L-leucyl-tRNA(Leu): GENERIC:9622; reactive part 3'-(L-leucyl)adenylyl group (CHEBI:78494)
Right side:
- N-terminal L-leucyl-L-lysyl-[protein]: GENERIC:12671; reactive part N-terminal L-leucyl-L-lysine residue (CHEBI:133043)
- tRNA(Leu): GENERIC:9613; reactive part AMP 3'-end residue (CHEBI:78442)
- H(+) [hydron]: CHEBI:15378; formula H, charge 1; SMILES [H+]
Reaction SMILES (left to right): *C(=O)[C@@H]([NH3+])CCCC[NH3+].*P(=O)([O-])OC[C@H]1O[C@@H](N2C=NC3=C(N)N=CN=C32)[C@H](O)[C@@H]1OC(=O)[C@@H]([NH3+])CC(C)C>>*C(=O)[C@H](CCCC[NH3+])NC(=O)[C@@H]([NH3+])CC(C)C.*P(=O)([O-])OC[C@H]1O[C@@H](N2C=NC3=C(N)N=CN=C32)[C@H](O)[C@@H]1O.[H+]
Status: approved, chemically balanced.
Gene Ontology function: GO:0008914 leucyl-tRNA--protein transferase activity
Cross-references: EcoCyc LEUCYLTRANSFERASE-RXN; MetaCyc LEUCYLTRANSFERASE-RXN; KEGG R11443

Enzymes curated in Swiss-Prot (305 proteins, 305 organisms):
- Acetivibrio thermocellus (strain ATCC 27405 / DSM 1237 / JCM 9322 / NBRC 103400 / NCIMB 10682 / NRRL B-4536 / VPI 7372) (Clostridium thermocellum): aat, Leucyl/phenylalanyl-tRNA--protein transferase (A3DES1; by sequence model)
- Acinetobacter baylyi (strain ATCC 33305 / BD413 / ADP1): aat, Leucyl/phenylalanyl-tRNA--protein transferase (Q6FDS1; by sequence model)
- Aeromonas hydrophila subsp. hydrophila (strain ATCC 7966 / DSM 30187 / BCRC 13018 / CCUG 14551 / JCM 1027 / KCTC 2358 / NCIMB 9240 / NCTC 8049): aat, Leucyl/phenylalanyl-tRNA--protein transferase (A0KJE0; by sequence model)
- Afipia carboxidovorans (strain ATCC 49405 / DSM 1227 / KCTC 32145 / OM5) (Oligotropha carboxidovorans): aat, Leucyl/phenylalanyl-tRNA--protein transferase (B6JH85; by sequence model)
- Agrobacterium fabrum (strain C58 / ATCC 33970) (Agrobacterium tumefaciens (strain C58)): aat, Leucyl/phenylalanyl-tRNA--protein transferase (Q8UFR8; by sequence model)
- Akkermansia muciniphila (strain ATCC BAA-835 / DSM 22959 / JCM 33894 / BCRC 81048 / CCUG 64013 / CIP 107961 / Muc): aat, Leucyl/phenylalanyl-tRNA--protein transferase (B2UNS0; by sequence model)
- Albidiferax ferrireducens (strain ATCC BAA-621 / DSM 15236 / T118) (Rhodoferax ferrireducens): aat, Leucyl/phenylalanyl-tRNA--protein transferase (Q21VY7; by sequence model)
- Alcanivorax borkumensis (strain ATCC 700651 / DSM 11573 / NCIMB 13689 / SK2): aat, Leucyl/phenylalanyl-tRNA--protein transferase (Q0VQ12; by sequence model)
- Aliivibrio fischeri (strain ATCC 700601 / ES114) (Vibrio fischeri): aat, Leucyl/phenylalanyl-tRNA--protein transferase (Q5E3Y9; by sequence model)
- Aliivibrio fischeri (strain MJ11) (Vibrio fischeri): aat, Leucyl/phenylalanyl-tRNA--protein transferase (B5FG61; by sequence model)
- Aliivibrio salmonicida (strain LFI1238) (Vibrio salmonicida (strain LFI1238)): aat, Leucyl/phenylalanyl-tRNA--protein transferase (B6EIX7; by sequence model)
- Alkalilimnicola ehrlichii (strain ATCC BAA-1101 / DSM 17681 / MLHE-1): aat, Leucyl/phenylalanyl-tRNA--protein transferase (Q0A7X8; by sequence model)
- Anaeromyxobacter dehalogenans (strain 2CP-C): aat, Leucyl/phenylalanyl-tRNA--protein transferase (Q2IP38; by sequence model)
- Anaeromyxobacter dehalogenans (strain ATCC BAA-258 / DSM 21875 / 2CP-1): aat, Leucyl/phenylalanyl-tRNA--protein transferase (B8JDV1; by sequence model)
- Anaeromyxobacter sp. (strain Fw109-5): aat, Leucyl/phenylalanyl-tRNA--protein transferase (A7H8K2; by sequence model)
- Anaeromyxobacter sp. (strain K): aat, Leucyl/phenylalanyl-tRNA--protein transferase (B4UEC9; by sequence model)
- Aromatoleum aromaticum (strain DSM 19018 / LMG 30748 / EbN1) (Azoarcus sp. (strain EbN1)): aat, Leucyl/phenylalanyl-tRNA--protein transferase (Q5P1A7; by sequence model)
- Azoarcus olearius: aat, Leucyl/phenylalanyl-tRNA--protein transferase (A1K7M0; by sequence model)
- Azotobacter vinelandii (strain DJ / ATCC BAA-1303): aat, Leucyl/phenylalanyl-tRNA--protein transferase (C1DKZ4; by sequence model)
- Bordetella avium (strain 197N): aat, Leucyl/phenylalanyl-tRNA--protein transferase (Q2KW47; by sequence model)
- Bordetella bronchiseptica (strain ATCC BAA-588 / NCTC 13252 / RB50) (Alcaligenes bronchisepticus): aat, Leucyl/phenylalanyl-tRNA--protein transferase (Q7WGE6; by sequence model)
- Bordetella parapertussis (strain 12822 / ATCC BAA-587 / NCTC 13253): aat, Leucyl/phenylalanyl-tRNA--protein transferase (Q7W4W8; by sequence model)
- Bordetella petrii (strain ATCC BAA-461 / DSM 12804 / CCUG 43448 / CIP 107267 / Se-1111R): aat, Leucyl/phenylalanyl-tRNA--protein transferase (A9I8M6; by sequence model)
- Bradyrhizobium diazoefficiens (strain JCM 10833 / BCRC 13528 / IAM 13628 / NBRC 14792 / USDA 110): aat, Leucyl/phenylalanyl-tRNA--protein transferase (Q89MA7; by sequence model)
- Bradyrhizobium sp. (strain BTAi1 / ATCC BAA-1182): aat, Leucyl/phenylalanyl-tRNA--protein transferase (A5EJD2; by sequence model)
- Bradyrhizobium sp. (strain ORS 278): aat, Leucyl/phenylalanyl-tRNA--protein transferase (A4YTQ2; by sequence model)
- Brucella abortus (strain 2308): aat, Leucyl/phenylalanyl-tRNA--protein transferase (Q2YNP4; by sequence model)
- Brucella abortus (strain S19): aat, Leucyl/phenylalanyl-tRNA--protein transferase (B2S5D7; by sequence model)
- Brucella abortus biovar 1 (strain 9-941): aat, Leucyl/phenylalanyl-tRNA--protein transferase (Q57DK4; by sequence model)
- Brucella anthropi (strain ATCC 49188 / DSM 6882 / CCUG 24695 / JCM 21032 / LMG 3331 / NBRC 15819 / NCTC 12168 / Alc 37) (Ochrobactrum anthropi): aat, Leucyl/phenylalanyl-tRNA--protein transferase (A6X187; by sequence model)
- Brucella melitensis biotype 1 (strain ATCC 23456 / CCUG 17765 / NCTC 10094 / 16M): aat, Leucyl/phenylalanyl-tRNA--protein transferase (P0A4S7; by sequence model)
- Brucella melitensis biotype 2 (strain ATCC 23457): aat, Leucyl/phenylalanyl-tRNA--protein transferase (C0RIN8; by sequence model)
- Brucella suis biovar 1 (strain 1330): aat, Leucyl/phenylalanyl-tRNA--protein transferase (P0A4S8; by sequence model)
- Burkholderia ambifaria (strain ATCC BAA-244 / DSM 16087 / CCUG 44356 / LMG 19182 / AMMD) (Burkholderia cepacia (strain AMMD)): aat, Leucyl/phenylalanyl-tRNA--protein transferase (Q0BFQ8; by sequence model)
- Burkholderia ambifaria (strain MC40-6): aat, Leucyl/phenylalanyl-tRNA--protein transferase (B1YPI8; by sequence model)
- Burkholderia cenocepacia (strain ATCC BAA-245 / DSM 16553 / LMG 16656 / NCTC 13227 / J2315 / CF5610) (Burkholderia cepacia (strain J2315)): aat, Leucyl/phenylalanyl-tRNA--protein transferase (B4E8N6; by sequence model)
- Burkholderia cenocepacia (strain HI2424): aat, Leucyl/phenylalanyl-tRNA--protein transferase (A0K731; by sequence model)
- Burkholderia lata (strain ATCC 17760 / DSM 23089 / LMG 22485 / NCIMB 9086 / R18194 / 383): aat, Leucyl/phenylalanyl-tRNA--protein transferase (Q39GX3; by sequence model)
- Burkholderia multivorans (strain ATCC 17616 / 249): aat, Leucyl/phenylalanyl-tRNA--protein transferase (A9AJ16; by sequence model)
- Burkholderia orbicola (strain AU 1054): aat, Leucyl/phenylalanyl-tRNA--protein transferase (Q1BWM2; by sequence model)
- Burkholderia orbicola (strain MC0-3): aat, Leucyl/phenylalanyl-tRNA--protein transferase (B1K0S6; by sequence model)
- Burkholderia pseudomallei (strain 1106a): aat, Leucyl/phenylalanyl-tRNA--protein transferase (A3NUS3; by sequence model)
- Burkholderia pseudomallei (strain 668): aat, Leucyl/phenylalanyl-tRNA--protein transferase (A3N927; by sequence model)
- Burkholderia pseudomallei (strain K96243): aat, Leucyl/phenylalanyl-tRNA--protein transferase (Q63TV3; by sequence model)
- Burkholderia thailandensis (strain ATCC 700388 / DSM 13276 / CCUG 48851 / CIP 106301 / E264): aat, Leucyl/phenylalanyl-tRNA--protein transferase (Q2SVM1; by sequence model)
- Burkholderia vietnamiensis (strain G4 / LMG 22486) (Burkholderia cepacia (strain R1808)): aat, Leucyl/phenylalanyl-tRNA--protein transferase (A4JE24; by sequence model)
- Campylobacter jejuni (strain RM1221): aat, Leucyl/phenylalanyl-tRNA--protein transferase (Q5HTZ5; by sequence model)
- Campylobacter jejuni subsp. doylei (strain ATCC BAA-1458 / RM4099 / 269.97): aat, Leucyl/phenylalanyl-tRNA--protein transferase (A7H2P8; by sequence model)
- Campylobacter jejuni subsp. jejuni serotype O:2 (strain ATCC 700819 / NCTC 11168): aat, Leucyl/phenylalanyl-tRNA--protein transferase (Q9PNI5; by sequence model)
- Campylobacter jejuni subsp. jejuni serotype O:23/36 (strain 81-176): aat, Leucyl/phenylalanyl-tRNA--protein transferase (A1W096; by sequence model)
- Campylobacter jejuni subsp. jejuni serotype O:6 (strain 81116 / NCTC 11828): aat, Leucyl/phenylalanyl-tRNA--protein transferase (A8FMG2; by sequence model)
- Campylobacter lari (strain RM2100 / D67 / ATCC BAA-1060): aat, Leucyl/phenylalanyl-tRNA--protein transferase (B9KCU7; by sequence model)
- Caulobacter sp. (strain K31): aat, Leucyl/phenylalanyl-tRNA--protein transferase (B0SXA5; by sequence model)
- Caulobacter vibrioides (strain ATCC 19089 / CIP 103742 / CB 15) (Caulobacter crescentus): aat, Leucyl/phenylalanyl-tRNA--protein transferase (Q9A741; by sequence model)
- Caulobacter vibrioides (strain NA1000 / CB15N) (Caulobacter crescentus): aat, Leucyl/phenylalanyl-tRNA--protein transferase (B8GWN5; by sequence model)
- Cellvibrio japonicus (strain Ueda107) (Pseudomonas fluorescens subsp. cellulosa): aat, Leucyl/phenylalanyl-tRNA--protein transferase (B3PL51; by sequence model)
- Cereibacter sphaeroides (strain ATCC 17023 / DSM 158 / JCM 6121 / CCUG 31486 / LMG 2827 / NBRC 12203 / NCIMB 8253 / ATH 2.4.1.) (Rhodobacter sphaeroides): aat, Leucyl/phenylalanyl-tRNA--protein transferase (Q3J1H1; by sequence model)
- Cereibacter sphaeroides (strain ATCC 17025 / ATH 2.4.3) (Rhodobacter sphaeroides): aat, Leucyl/phenylalanyl-tRNA--protein transferase (A4WSI3; by sequence model)
- Cereibacter sphaeroides (strain ATCC 17029 / ATH 2.4.9) (Rhodobacter sphaeroides): aat, Leucyl/phenylalanyl-tRNA--protein transferase (A3PKR6; by sequence model)
- Cereibacter sphaeroides (strain KD131 / KCTC 12085) (Rhodobacter sphaeroides): aat, Leucyl/phenylalanyl-tRNA--protein transferase (B9KJU5; by sequence model)
- Chelativorans sp. (strain BNC1): aat, Leucyl/phenylalanyl-tRNA--protein transferase (Q11HL3; by sequence model)
- Chlorobaculum parvum (strain DSM 263 / NCIMB 8327) (Chlorobium vibrioforme subsp. thiosulfatophilum): aat, Leucyl/phenylalanyl-tRNA--protein transferase (B3QQ80; by sequence model)
- Chlorobaculum tepidum (strain ATCC 49652 / DSM 12025 / NBRC 103806 / TLS) (Chlorobium tepidum): aat, Leucyl/phenylalanyl-tRNA--protein transferase (Q8KFI0; by sequence model)
- Chlorobium limicola (strain DSM 245 / NBRC 103803 / 6330): aat, Leucyl/phenylalanyl-tRNA--protein transferase (B3EGK5; by sequence model)
- Chlorobium luteolum (strain DSM 273 / BCRC 81028 / 2530) (Pelodictyon luteolum): aat, Leucyl/phenylalanyl-tRNA--protein transferase (Q3B5N7; by sequence model)
- Chlorobium phaeobacteroides (strain DSM 266 / SMG 266 / 2430): aat, Leucyl/phenylalanyl-tRNA--protein transferase (A1BEA5; by sequence model)
- Christiangramia forsetii (strain DSM 17595 / CGMCC 1.15422 / KT0803) (Gramella forsetii): aat, Leucyl/phenylalanyl-tRNA--protein transferase (A0M5U1; by sequence model)
- Chromobacterium violaceum (strain ATCC 12472 / DSM 30191 / JCM 1249 / CCUG 213 / NBRC 12614 / NCIMB 9131 / NCTC 9757 / MK): aat, Leucyl/phenylalanyl-tRNA--protein transferase (Q7NX31; by sequence model)
- Chromohalobacter israelensis (strain ATCC BAA-138 / DSM 3043 / CIP 106854 / NCIMB 13768 / 1H11) (Chromohalobacter salexigens): aat, Leucyl/phenylalanyl-tRNA--protein transferase (Q1QUS4; by sequence model)
- Citrobacter koseri (strain ATCC BAA-895 / CDC 4225-83 / SGSC4696): aat, Leucyl/phenylalanyl-tRNA--protein transferase (A8AIJ8; by sequence model)
- Colwellia psychrerythraea (strain 34H / ATCC BAA-681) (Vibrio psychroerythus): aat, Leucyl/phenylalanyl-tRNA--protein transferase (Q480P4; by sequence model)
- Cupriavidus metallidurans (strain ATCC 43123 / DSM 2839 / NBRC 102507 / CH34) (Ralstonia metallidurans): aat, Leucyl/phenylalanyl-tRNA--protein transferase (Q1LP24; by sequence model)
- Cupriavidus necator (strain ATCC 17699 / DSM 428 / KCTC 22496 / NCIMB 10442 / H16 / Stanier 337) (Ralstonia eutropha): aat, Leucyl/phenylalanyl-tRNA--protein transferase (Q0KBT2; by sequence model)
- Cupriavidus pinatubonensis (strain JMP 134 / LMG 1197) (Cupriavidus necator (strain JMP 134)): aat, Leucyl/phenylalanyl-tRNA--protein transferase (Q472J4; by sequence model)
- Cupriavidus taiwanensis (strain DSM 17343 / BCRC 17206 / CCUG 44338 / CIP 107171 / LMG 19424 / R1) (Ralstonia taiwanensis (strain LMG 19424)): aat, Leucyl/phenylalanyl-tRNA--protein transferase (B3R4T2; by sequence model)
- Dechloromonas aromatica (strain RCB): aat, Leucyl/phenylalanyl-tRNA--protein transferase (Q47GS9; by sequence model)
- Deinococcus radiodurans (strain ATCC 13939 / DSM 20539 / JCM 16871 / CCUG 27074 / LMG 4051 / NBRC 15346 / NCIMB 9279 / VKM B-1422 / R1): aat, Leucyl/phenylalanyl-tRNA--protein transferase (Q9RTP4; by sequence model)
- Desulfatibacillum aliphaticivorans: aat, Leucyl/phenylalanyl-tRNA--protein transferase (B8FGA1; by sequence model)
- Desulforapulum autotrophicum (strain ATCC 43914 / DSM 3382 / VKM B-1955 / HRM2) (Desulfobacterium autotrophicum): aat, Leucyl/phenylalanyl-tRNA--protein transferase (C0QI26; by sequence model)
- Desulfotalea psychrophila (strain LSv54 / DSM 12343): aat, Leucyl/phenylalanyl-tRNA--protein transferase (Q6ALZ3; by sequence model)
- Dinoroseobacter shibae (strain DSM 16493 / NCIMB 14021 / DFL 12): aat, Leucyl/phenylalanyl-tRNA--protein transferase (A8LJB4; by sequence model)
- Ectopseudomonas mendocina (strain ymp) (Pseudomonas mendocina): aat, Leucyl/phenylalanyl-tRNA--protein transferase (A4XUY0; by sequence model)
- Edwardsiella ictaluri (strain 93-146): aat, Leucyl/phenylalanyl-tRNA--protein transferase (C5BE98; by sequence model)
- Enterobacter sp. (strain 638): aat, Leucyl/phenylalanyl-tRNA--protein transferase (A4W8Q9; by sequence model)
- Erwinia tasmaniensis (strain DSM 17950 / CFBP 7177 / CIP 109463 / NCPPB 4357 / Et1/99): aat, Leucyl/phenylalanyl-tRNA--protein transferase (B2VC63; by sequence model)
- Escherichia coli (strain 55989 / EAEC): aat, Leucyl/phenylalanyl-tRNA--protein transferase (B7LD77; by sequence model)
- Escherichia coli (strain ATCC 8739 / DSM 1576 / NBRC 3972 / NCIMB 8545 / WDCM 00012 / Crooks): aat, Leucyl/phenylalanyl-tRNA--protein transferase (B1IWN8; by sequence model)
- Escherichia coli (strain K12 / DH10B): aat, Leucyl/phenylalanyl-tRNA--protein transferase (B1X825; by sequence model)
- Escherichia coli (strain K12 / MC4100 / BW2952): aat, Leucyl/phenylalanyl-tRNA--protein transferase (C4ZQ11; by sequence model)
- Escherichia coli (strain K12): aat, Leucyl/phenylalanyl-tRNA--protein transferase (P0A8P1)
- Escherichia coli (strain SE11): aat, Leucyl/phenylalanyl-tRNA--protein transferase (B6I8V6; by sequence model)
- Escherichia coli (strain SMS-3-5 / SECEC): aat, Leucyl/phenylalanyl-tRNA--protein transferase (B1LJX9; by sequence model)
- Escherichia coli (strain UTI89 / UPEC): aat, Leucyl/phenylalanyl-tRNA--protein transferase (Q1RE29; by sequence model)
- Escherichia coli O127:H6 (strain E2348/69 / EPEC): aat, Leucyl/phenylalanyl-tRNA--protein transferase (B7UMX6; by sequence model)
- Escherichia coli O139:H28 (strain E24377A / ETEC): aat, Leucyl/phenylalanyl-tRNA--protein transferase (A7ZJV2; by sequence model)
- Escherichia coli O157:H7: aat, Leucyl/phenylalanyl-tRNA--protein transferase (Q8X5I5; by sequence model)
- Escherichia coli O157:H7 (strain EC4115 / EHEC): aat, Leucyl/phenylalanyl-tRNA--protein transferase (B5YT20; by sequence model)
- Escherichia coli O17:K52:H18 (strain UMN026 / ExPEC): aat, Leucyl/phenylalanyl-tRNA--protein transferase (B7NAN6; by sequence model)
- Escherichia coli O1:K1 / APEC: aat, Leucyl/phenylalanyl-tRNA--protein transferase (A1A9C8; by sequence model)
- Escherichia coli O45:K1 (strain S88 / ExPEC): aat, Leucyl/phenylalanyl-tRNA--protein transferase (B7MHJ7; by sequence model)
- Escherichia coli O6:H1 (strain CFT073 / ATCC 700928 / UPEC): aat, Leucyl/phenylalanyl-tRNA--protein transferase (Q8FJD1; by sequence model)
- Escherichia coli O6:K15:H31 (strain 536 / UPEC): aat, Leucyl/phenylalanyl-tRNA--protein transferase (Q0TJG5; by sequence model)
- Escherichia coli O7:K1 (strain IAI39 / ExPEC): aat, Leucyl/phenylalanyl-tRNA--protein transferase (B7NM92; by sequence model)
- Escherichia coli O8 (strain IAI1): aat, Leucyl/phenylalanyl-tRNA--protein transferase (B7M813; by sequence model)
- Escherichia coli O81 (strain ED1a): aat, Leucyl/phenylalanyl-tRNA--protein transferase (B7MRU8; by sequence model)
- Escherichia coli O9:H4 (strain HS): aat, Leucyl/phenylalanyl-tRNA--protein transferase (A7ZYI8; by sequence model)
- Escherichia fergusonii (strain ATCC 35469 / DSM 13698 / CCUG 18766 / IAM 14443 / JCM 21226 / LMG 7866 / NBRC 102419 / NCTC 12128 / CDC 0568-73): aat, Leucyl/phenylalanyl-tRNA--protein transferase (B7LN53; by sequence model)
- Flavobacterium johnsoniae (strain ATCC 17061 / DSM 2064 / JCM 8514 / BCRC 14874 / CCUG 350202 / NBRC 14942 / NCIMB 11054 / UW101) (Cytophaga johnsonae): aat, Leucyl/phenylalanyl-tRNA--protein transferase (A5FJI6; by sequence model)
- Flavobacterium psychrophilum (strain ATCC 49511 / DSM 21280 / CIP 103535 / JIP02/86): aat, Leucyl/phenylalanyl-tRNA--protein transferase (A6H233; by sequence model)
- Gillisella ampelina (strain ATCC BAA-846 / DSM 112012 / S4) (Agrobacterium vitis): aat, Leucyl/phenylalanyl-tRNA--protein transferase (B9JVK2; by sequence model)
- Gloeobacter violaceus (strain ATCC 29082 / PCC 7421): aat, Leucyl/phenylalanyl-tRNA--protein transferase (Q7NLT7; by sequence model)
- Gloeothece citriformis (strain PCC 7424) (Cyanothece sp. (strain PCC 7424)): aat, Leucyl/phenylalanyl-tRNA--protein transferase (B7K8N3; by sequence model)
- Gluconobacter oxydans (strain 621H) (Gluconobacter suboxydans): aat, Leucyl/phenylalanyl-tRNA--protein transferase (Q5FQE8; by sequence model)
- Hahella chejuensis (strain KCTC 2396): aat, Leucyl/phenylalanyl-tRNA--protein transferase (Q2SJK8; by sequence model)
- Halorhodospira halophila (strain DSM 244 / SL1) (Ectothiorhodospira halophila (strain DSM 244 / SL1)): aat, Leucyl/phenylalanyl-tRNA--protein transferase (A1WWV2; by sequence model)
- Hamiltonella defensa subsp. Acyrthosiphon pisum (strain 5AT): aat, Leucyl/phenylalanyl-tRNA--protein transferase (C4K842; by sequence model)
- Herminiimonas arsenicoxydans: aat, Leucyl/phenylalanyl-tRNA--protein transferase (A4G7T5; by sequence model)
- Herpetosiphon aurantiacus (strain ATCC 23779 / DSM 785 / 114-95): aat, Leucyl/phenylalanyl-tRNA--protein transferase (A9B6X1; by sequence model)
- Hydrogenovibrio crunogenus (strain DSM 25203 / XCL-2) (Thiomicrospira crunogena): aat, Leucyl/phenylalanyl-tRNA--protein transferase (Q31GL4; by sequence model)
- Hyphomonas neptunium (strain ATCC 15444): aat, Leucyl/phenylalanyl-tRNA--protein transferase (Q0BZZ7; by sequence model)
- Idiomarina loihiensis (strain ATCC BAA-735 / DSM 15497 / L2-TR): aat, Leucyl/phenylalanyl-tRNA--protein transferase (Q5R0B5; by sequence model)
- Jannaschia sp. (strain CCS1): aat, Leucyl/phenylalanyl-tRNA--protein transferase (Q28NS8; by sequence model)
- Janthinobacterium sp. (strain Marseille) (Minibacterium massiliensis): aat, Leucyl/phenylalanyl-tRNA--protein transferase (A6T104; by sequence model)
- Klebsiella pneumoniae subsp. pneumoniae (strain ATCC 700721 / MGH 78578): aat, Leucyl/phenylalanyl-tRNA--protein transferase (A6T6Y2; by sequence model)
- Klebsiella variicola (strain 342) (Klebsiella pneumoniae): aat, Leucyl/phenylalanyl-tRNA--protein transferase (B5XYA8; by sequence model)
- Laribacter hongkongensis (strain HLHK9): aat, Leucyl/phenylalanyl-tRNA--protein transferase (C1D7I2; by sequence model)
- Lawsonia intracellularis (strain PHE/MN1-00): aat, Leucyl/phenylalanyl-tRNA--protein transferase (Q1MQQ4; by sequence model)
- Legionella pneumophila (strain Corby): aat, Leucyl/phenylalanyl-tRNA--protein transferase (A5ICS3; by sequence model)
- Legionella pneumophila (strain Lens): aat, Leucyl/phenylalanyl-tRNA--protein transferase (Q5WVS9; by sequence model)
- Legionella pneumophila (strain Paris): aat, Leucyl/phenylalanyl-tRNA--protein transferase (Q5X4E4; by sequence model)
- Legionella pneumophila subsp. pneumophila (strain Philadelphia 1 / ATCC 33152 / DSM 7513): aat, Leucyl/phenylalanyl-tRNA--protein transferase (Q5ZUM5; by sequence model)
- Leptospira borgpetersenii serovar Hardjo-bovis (strain JB197): aat, Leucyl/phenylalanyl-tRNA--protein transferase (Q04W85; by sequence model)
- Leptospira borgpetersenii serovar Hardjo-bovis (strain L550): aat, Leucyl/phenylalanyl-tRNA--protein transferase (Q056R5; by sequence model)
- Leptospira interrogans serogroup Icterohaemorrhagiae serovar Lai (strain 56601): aat, Leucyl/phenylalanyl-tRNA--protein transferase (Q8F9T2; by sequence model)
- Leptospira interrogans serogroup Icterohaemorrhagiae serovar copenhageni (strain Fiocruz L1-130): aat, Leucyl/phenylalanyl-tRNA--protein transferase (Q72W44; by sequence model)
- Leptothrix cholodnii (strain ATCC 51168 / LMG 8142 / SP-6) (Leptothrix discophora (strain SP-6)): aat, Leucyl/phenylalanyl-tRNA--protein transferase (B1Y1E6; by sequence model)
- Magnetococcus marinus (strain ATCC BAA-1437 / JCM 17883 / MC-1): aat, Leucyl/phenylalanyl-tRNA--protein transferase (A0LCQ7; by sequence model)
- Maricaulis maris (strain MCS10) (Caulobacter maris): aat, Leucyl/phenylalanyl-tRNA--protein transferase (Q0AQ81; by sequence model)
- Maridesulfovibrio salexigens (strain ATCC 14822 / DSM 2638 / NCIMB 8403 / VKM B-1763) (Desulfovibrio salexigens): aat, Leucyl/phenylalanyl-tRNA--protein transferase (C6BTW3; by sequence model)
- Mesorhizobium japonicum (strain LMG 29417 / CECT 9101 / MAFF 303099) (Mesorhizobium loti (strain MAFF 303099)): aat, Leucyl/phenylalanyl-tRNA--protein transferase (Q98NC4; by sequence model)
- Methylibium petroleiphilum (strain ATCC BAA-1232 / LMG 22953 / PM1): aat, Leucyl/phenylalanyl-tRNA--protein transferase (A2SFU2; by sequence model)
- Methylococcus capsulatus (strain ATCC 33009 / NCIMB 11132 / Bath): aat, Leucyl/phenylalanyl-tRNA--protein transferase (Q607G8; by sequence model)
- Myxococcus xanthus (strain DK1622): aat, Leucyl/phenylalanyl-tRNA--protein transferase (Q1DCQ5; by sequence model)
- Neisseria gonorrhoeae (strain ATCC 700825 / FA 1090): aat, Leucyl/phenylalanyl-tRNA--protein transferase (Q5F5Z0; by sequence model)
- Neisseria gonorrhoeae (strain NCCP11945): aat, Leucyl/phenylalanyl-tRNA--protein transferase (B4RR38; by sequence model)
- Neisseria meningitidis serogroup A / serotype 4A (strain DSM 15465 / Z2491): aat, Leucyl/phenylalanyl-tRNA--protein transferase (Q9JX50; by sequence model)
- Neisseria meningitidis serogroup B (strain ATCC BAA-335 / MC58): aat, Leucyl/phenylalanyl-tRNA--protein transferase (Q9K1E9; by sequence model)
- Neisseria meningitidis serogroup C (strain 053442): aat, Leucyl/phenylalanyl-tRNA--protein transferase (A9M3H4; by sequence model)
